triethylamine degradation

Source: MetaCyc pathway diagram

Processes:
1. NADPH + triethylamine + H+ + O2 => H2O + triethylamine N-oxide + NADP+
   catalysed by: triethylamine monooxygenase [multifunctional]
2. triethylamine N-oxide => acetaldehyde + diethylamine
3. NADPH + diethylamine + O2 => diethylamine N-oxide + NADP+ + H2O
   catalysed by: triethylamine monooxygenase [multifunctional]
4. H+ + diethylamine N-oxide => acetaldehyde + ethylamine
5. NADPH + H+ + ethylamine + O2 => NADP+ + acetaldehyde + ammonium + H2O
   catalysed by: triethylamine monooxygenase [multifunctional]
6. acetaldehyde + NAD+ + coenzyme A <=> H+ + NADH + acetyl-CoA
   catalysed by: DmpF; 133318 [chloroplast]; aldehyde dehydrogenase; AdhE; acetaldehyde dehydrogenase; MhpF; TodI; CmtH; AdhE (needs or is activated by Fe2+, 3-pyridinecarboxaldehyde adenine dinucleotide, a thiol, NAD+) (inhibited by guaiacol, AMP, benzaldehyde, ADP-D-ribose); EutE

Identifier: PWY-7085
